Organism: Xanthomonas oryzae pv. oryzae (strain KACC10331 / KXO85)

Member: 3-hydroxydecanoyl-[acyl-carrier-protein] dehydratase, gene fabA (XOO0762), UniProt Q5H4V4, EC 4.2.1.59, 5.3.3.14
  a (3R)-hydroxyacyl-[ACP] = a (2E)-enoyl-[ACP] + H2O [RHEA:13097]
  (3R)-hydroxydecanoyl-[ACP] = (2E)-decenoyl-[ACP] + H2O [RHEA:41860]
  (2E)-decenoyl-[ACP] = (3Z)-decenoyl-[ACP] [RHEA:23568]
  Location: Cytoplasm
  Function: Necessary for the introduction of cis unsaturation into fatty acids. Catalyzes the dehydration of (3R)-3-hydroxydecanoyl-ACP to E-(2)-decenoyl-ACP and then its isomerization to Z-(3)-decenoyl-ACP. Can catalyze the dehydratase reaction for beta-hydroxyacyl-ACPs with saturated chain lengths up to 16:0, being most active on intermediate chain length.
  Evidence for the pathway: by sequence model

Pathway: fatty acid biosynthesis (lipid metabolism) in Xanthomonas oryzae pv. oryzae (strain KACC10331 / KXO85).
